Curated chemical-gene interactions, Comparative Toxicogenomics Database
Organism: Rattus norvegicus

Interactions in context:
- the compound inhibits the reaction [SLC22A8 protein results in increased uptake of estrone sulfate] (PMID 10224140)

Compound: 3,4-dihydroxymandelic acid (MeSH C000989)
